Ketoprofen
Mus musculus, Comparative Toxicogenomics Database, MeSH D007660

Interactions in context:
- Ketoprofen analog inhibits the reaction [Lipopolysaccharides results in increased secretion of IL10 protein] (PMID 10903797)
- Ketoprofen analog inhibits the reaction [Lipopolysaccharides results in increased secretion of IL6 protein] (PMID 10903797)
- Ketoprofen analog promotes the reaction [Lipopolysaccharides results in increased expression of TNF mRNA] (PMID 10903797)
- Ketoprofen analog promotes the reaction [Lipopolysaccharides results in increased secretion of TNF protein] (PMID 10903797)
